ARF1-ARFIP2-ARL1-PKD2 complex
Homo sapiens, CORUM

At the TGN (trans-Golgi network), where PKD2 interacts with active ARF1, PKD2, and ARL1 are required for the assembly of a complex comprising of ARF1 and Arfaptin2 leading to secretion of matrix metalloproteinase-2 and -7. In conclusion, the data indicate that PKD2 is a core factor in the formation of this multiprotein complex at the TGN that controls constitutive secretion of matrix metalloproteinase cargo (PMID:26507660).

Functions: vesicle-mediated transport; regulation of protein transport
Cell line: HEK293T cell
Purification: coimmunoprecipitation
Reference: PMID 26507660

Subunits (4):
- ARFIP2 (ARF interacting protein 2): Arfaptin-2
- ARL1 (ARF like GTPase 1): ADP-ribosylation factor-like protein 1
- ARF1 (ARF GTPase 1): ADP-ribosylation factor 1
- PKD2 (polycystin 2, transient receptor potential cation channel): Polycystin-2
